Probable phosphatidylinositol 4-phosphate 5-kinase MSS4 (MSS4, UniProt P38994)

Organism: Saccharomyces cerevisiae S288C
EC: 2.7.1.68

Reactions catalysed
PIP(18:0/20:4(5Z,8Z,11Z,14Z)) + Phosphate => PIP2(18:0/20:4(5Z,8Z,11Z,14Z))

Function
Catalyzes the phosphorylation of phosphatidylinositol 4-phosphate on the fifth hydroxyl of the myo-inositol ring, to form phosphatidylinositol 4,5-bisphosphate. Acts downstream of STT4, but in a pathway that does not involve PKC1. May be involved in the organization of the actin cytoskeleton.